SR 3335
Danio rerio, Comparative Toxicogenomics Database, MeSH C561766

Effects on cell and tissue processes:
- SR 3335 inhibits the reaction [bisphenol A results in decreased bone development], in Spine (PMID 35780740)
